H2-T23
Organism: Mus musculus
Protein name: H-2 class I histocompatibility antigen, D-37 alpha chain

Ligands in cell-cell communication lists:
1. Klrd1 (Natural killer cells antigen CD94): listed by Baccin 2020, OmniPath ligrecextra; membrane ligand; curators' verdict: correct; PMID 9886400, 16189514, 18083576, 9815261, 18448674, 9486650, 18332182, 14734748; KEGG map 04650